D-galactonate degradation in Escherichia fergusonii (strain ATCC 35469 / DSM 13698 / CCUG 18766 / IAM 14443 / JCM 21226 / LMG 7866 / NBRC 102419 / NCTC 12128 / CDC 0568-73)

Class: Carbohydrate acid metabolism

Sub-pathway: D-glyceraldehyde 3-phosphate and pyruvate from D-galactonate
Step 1 of 3: D-galactonate dehydratase, gene dgoD (EFER_3987), UniProt B7LK34, EC 4.2.1.6
  D-galactonate = 2-dehydro-3-deoxy-D-galactonate + H2O [RHEA:18649]
  Cofactors: Mg(2+)
  Evidence for the pathway: by sequence model
